Curated chemical-gene interactions, Comparative Toxicogenomics Database
Organism: Homo sapiens

Effects on cell and tissue processes:
- [sodium arsenite results in decreased UV-damage excision repair] which results in increased abundance of the compound, in Keratinocytes, Cells, Cultured (PMID 28552776)
- Zinc inhibits the reaction [[sodium arsenite results in decreased UV-damage excision repair] which results in increased abundance of the compound], in Keratinocytes, Cells, Cultured (PMID 28552776)

Compound: pyrimidine-pyrimidone dimer (MeSH C058406)
